L-arginine degradation via ADI pathway in Mycoplasma capricolum subsp. capripneumoniae

Class: Amino-acid degradation

Sub-pathway: carbamoyl phosphate from L-arginine
Step 2 of 2: Ornithine carbamoyltransferase, catabolic, gene arcB, UniProt P59779, EC 2.1.3.3
  carbamoyl phosphate + L-ornithine = L-citrulline + phosphate + H(+) [RHEA:19513]
  Location: Cytoplasm
  Function: Reversibly catalyzes the transfer of the carbamoyl group from carbamoyl phosphate (CP) to the N(epsilon) atom of ornithine (ORN) to produce L-citrulline.
